Relations of Homo sapiens PDE3B in PhosphoSitePlus, through Pathway Commons

PDE3B has its phosphorylation controlled by PRKACA [PMID 17255105, 21712546, 21983960, 22617229, 23186163, 23312004 and 7 more].